MNXR163796: 3beta-hydroxy-4beta-formyl-4alpha-methylsteroid,NADH:oxygen oxidoreductase

Reaction: NADH (MNXM10) + H(+) (MNXM1) + O2 (MNXM735438) + 3beta-Hydroxy-4beta-formyl-4alpha-methylsteroid (MNXM814741) = 3beta-Hydroxy-4alpha-methylsteroid-4beta-carboxylate (MNXM814742) + NAD(+) (MNXM8) + H2O (WATER)
Mass and charge balanced.
Compounds:
- NADH (MNXM10; chebi:57945), C21H27N7O14P2, charge -2, SMILES NC(=O)C1=CN([C@@H]2O[C@H](COP(=O)([O-])OP(=O)([O-])OC[C@H]3O[C@@H](N4C=NC5=C4N=CN=C5N)[C@H](O)[C@@H]3O)[C@@H](O)[C@H]2O)C=CC1
- H(+) (MNXM1; mnx:PROTON), H, charge 1, SMILES [H+]
- O2 (MNXM735438; chebi:15379), O2, charge 0, SMILES O=O
- 3beta-Hydroxy-4beta-formyl-4alpha-methylsteroid (MNXM814741; keggC:C22105), C21H34O2, charge 0, SMILES CC12CCCC1C1CCC3C(C)(CC[C@H](O)[C@]3(C)C=O)C1CC2
- 3beta-Hydroxy-4alpha-methylsteroid-4beta-carboxylate (MNXM814742; keggC:C22106), C21H34O3, charge 0, SMILES CC12CCCC1C1CCC3C(C)(CC[C@H](O)[C@]3(C)C(=O)O)C1CC2
- NAD(+) (MNXM8; chebi:57540), C21H26N7O14P2, charge -1, SMILES NC(=O)C1=CC=C[N+]([C@@H]2O[C@H](COP(=O)([O-])OP(=O)([O-])OC[C@H]3O[C@@H](N4C=NC5=C4N=CN=C5N)[C@H](O)[C@@H]3O)[C@@H](O)[C@H]2O)=C1
- H2O (WATER; mnx:WATER), H2O, charge 0, SMILES [H]O[H]
EC numbers: 1.14.13.246 (4beta-methylsterol monooxygenase)

The same reaction in each source database:
- KEGG R12359 (3beta-hydroxy-4beta-formyl-4alpha-methylsteroid,NADH:oxygen oxidoreductase): 3beta-Hydroxy-4beta-formyl-4alpha-methylsteroid + NADH + H+ + Oxygen <=> 3beta-Hydroxy-4alpha-methylsteroid-4beta-carboxylate + NAD+ + H2O
